# FADD
Organism: Homo sapiens

Complexes listed under this subunit:
FAS x8, FADD x8 [PDB; PDB:3ezq]
FAS-FADD-CASP10 complex: FAS, FADD, CASP10 [CORUM, Compleat; PMID 11717445]
Caspase-10-SUMO-FADD/Drp1 complex: DNM1L, FADD, CASP10 [CORUM; PMID 27799292]
AK2-FADD-caspase-10 (AFAC10) complex: AK2, FADD, CASP10 [CORUM, Compleat; PMID 17952061]